scn8aa (ZFIN:ZDB-GENE-000828-1)
Organism: Danio rerio
Type: Gene Ontology causal activity model

Annotated activities:
- scn8aa acts causally upstream of or within larval locomotory behavior [mutant phenotype: PMID 17687633]
- scn8aa acts causally upstream of or within motor neuron axon guidance [mutant phenotype: PMID 16943272]
- scn8aa acts causally upstream of or within mechanosensory behavior [mutant phenotype: PMID 20225246]
- scn8aa acts causally upstream of or within sodium ion transmembrane transport [direct assay: PMID 17623064]
- scn8aa has voltage-gated sodium channel activity [mutant phenotype: PMID 16943272]
Other statements:
- scn8aa (contributes to voltage-gated sodium channel activity) [mutant phenotype: PMID 15673553]
- scn8aa (located in plasma membrane) [curator inference: PMID 17623064]
- scn8aa (part of voltage-gated sodium channel complex) [curator inference: PMID 15673553]